MNXR207277: reaction in the MetaNetX namespace

Reaction: hydrogencarbonate [side 1] + S-Glutathionyl-Ethacrynic-Acid [side 1] + prostaglandin-c2 [side 2] = hydrogencarbonate [side 2] + S-Glutathionyl-Ethacrynic-Acid [side 2] + prostaglandin-c2 [side 1]
Mass and charge balanced. Transport between compartments.

The same reaction in each source database:
- VMH r2274: Bicarbonate [cytosol] + S-Glutathionyl-Ethacrynic-Acid [cytosol] + prostaglandin-c2 [extracellular] => Bicarbonate [extracellular] + S-Glutathionyl-Ethacrynic-Acid [extracellular] + prostaglandin-c2 [cytosol]
